Hoxb13 (MGI:MGI:107730)
GO-CAM causal activity model. Organism: Mus musculus.

Annotated activities:
- Hoxb13 acts causally upstream of or within regulation of growth [mutant phenotype: PMID 12679105]
- Hoxb13 acts causally upstream of or within epithelial cell maturation involved in prostate gland development (occurs in ventral prostate gland; results in maturation of epithelial cell) [mutant phenotype: PMID 12668621]
- Hoxb13 acts causally upstream of or within prostate epithelial cord arborization involved in prostate glandular acinus morphogenesis [genetic interaction: PMID 12620974]
- Hoxb13 acts causally upstream of or within epithelial cell maturation involved in prostate gland development (occurs in prostate epithelium; results in maturation of epithelial cell) [mutant phenotype: PMID 12668621]
- Hoxb13 acts causally upstream of or within morphogenesis of an epithelium [mutant phenotype: PMID 12668621]
- Hoxb13 has protein binding; input Meis1 [physical interaction: PMID 9343407]
Other statements:
- Hoxb13 (part of transcription regulator complex) [direct assay: PMID 9343407]